MNXR199900: reaction in the MetaNetX namespace

Reaction: 2 an oxidized type I cytochrome c3 (MNXM1563150) + a menaquinol (MNXM736185) = 2 a reduced type I cytochrome c3 (MNXM1563151) + a menaquinone (MNXM732747)
Not balanced or not checked.
Compounds:
- an oxidized type I cytochrome c3 (MNXM1563150; metacycM:Type-I-Cytochromes-c3-Oxidized), C34H32FeN4O4S2*2, charge -1, SMILES [*]SC(C)C1=C(C)C2=CC3=C(C(C)S[*])C(C)=C4C=C5C(C)=C(CCC(=O)[O-])C6=[N+]5[Fe-]5(N7C(=CC1=[N+]25)C(C)=C(CCC(=O)[O-])C7=C6)N43
- a menaquinol (MNXM736185; metacycM:Menaquinols), C16H17O2*, charge 0, SMILES [*]C/C(C)=C/CC1=C(C)C(O)=C2C=CC=CC2=C1O
- a reduced type I cytochrome c3 (MNXM1563151; metacycM:Type-I-Cytochromes-c3-Reduced), C34H32FeN4O4S2*2, charge -2, SMILES [*]SC(C)C1=C(C)C2=CC3=C(C(C)S[*])C(C)=C4C=C5C(C)=C(CCC(=O)[O-])C6=[N+]5[Fe-2]5(N7C(=CC1=[N+]25)C(C)=C(CCC(=O)[O-])C7=C6)N43
- a menaquinone (MNXM732747; metacycM:Menaquinones), C16H15O2*, charge 0, SMILES [*]C/C(C)=C/CC1=C(C)C(=O)C2=CC=CC=C2C1=O

The same reaction in each source database:
- MetaCyc RXN-23228: a menaquinol + 2 an oxidized type I cytochrome c3 <=> a menaquinone + 2 a reduced type I cytochrome c3 + 2 H+
